Axon guidance mediated by Slit/Robo
Source: PANTHER, through Pathway Commons. Organism: Homo sapiens.
Genes (18): ABL1, CDC42, CXCL12, CXCR4, DCC, NTN1, NTN3, NTN4, NTNG1, NTNG2, RAC1, RAC2, RHOC, ROBO1, SLIT1, SLIT2, SLIT3, SRGAP1
Pathway Commons derived these pairs by rule from the database's reactions. Any PMIDs belong to those reactions, and may not test the pair.

Binary relations derived from the pathway's reactions:
- Each of ROBO1, SLIT2 changes the state of ABL1, DCC, NTN1, NTN3, NTN4, NTNG1, NTNG2, RAC2, RHOC; CDC42 [PMID 11672528, 16857672]; RAC1 [PMID 7479768, 7673236, 7721814, 7753201, 7835339, 8021274 and 175 more].
- Each of SLIT1, SLIT3 changes the state of ABL1, CDC42, DCC, NTN1, NTN3, NTN4, NTNG1, NTNG2, RAC1, RAC2, RHOC.
- SRGAP1 changes the state of ABL1, RAC2, RHOC; CDC42 [PMID 7479768, 7673236, 8021274, 8537347, 8649427, 9268338 and 60 more]; RAC1 [PMID 7479768, 7673236, 7835339, 8021274, 8537347, 9305890 and 63 more].
- Found in complexes with one another: DCC, ROBO1, SLIT1.
- Found in complexes with one another: DCC, ROBO1, SLIT2.
- Found in complexes with one another: DCC, ROBO1, SLIT3.
- Found in complexes with one another: DCC, NTN1.
- Found in complexes with one another: DCC, NTN3.
- Found in complexes with one another: DCC, NTN4.
- Found in complexes with one another: DCC, NTNG1.
- Found in complexes with one another: DCC, NTNG2.
- Found in complexes with one another: ROBO1, SLIT1, SRGAP1.
- Found in complexes with one another: SLIT2, SRGAP1.
- Found in complexes with one another: SLIT3, SRGAP1.
- Found in complexes with one another: CXCL12, CXCR4.